Reaction catalysed:
- an L-alpha-D-Hep-(1->5)-[alpha-Kdo-(2->4)]-alpha-Kdo-(2->6)-lipid A + ADP-L-glycero-beta-D-manno-heptose = an L-alpha-D-Hep-(1->3)-L-alpha-D-Hep-(1->5)-[alpha-Kdo-(2->4)]-alpha-Kdo-(2->6)-lipid A + ADP + H(+)
Rhea reactions: L-alpha-D-Hep-(1->5)-[alpha-Kdo-(2->4)]-alpha-Kdo-(2->6)-lipid A (E. coli) + ADP-L-glycero-beta-D-manno-heptose = L-alpha-D-Hep-(1->3)-L-alpha-D-Hep-(1->5)-[alpha-Kdo-(2->4)]-alpha-Kdo-(2->6)-lipid A (E. coli) + ADP + H(+) (RHEA:28538); an L-alpha-D-Hep-(1->5)-[alpha-Kdo-(2->4)]-alpha-Kdo-(2->6)-lipid A + ADP-L-glycero-beta-D-manno-heptose = an L-alpha-D-Hep-(1->3)-L-alpha-D-Hep-(1->5)-[alpha-Kdo-(2->4)]-alpha-Kdo-(2->6)-lipid A + ADP + H(+) (RHEA:74071)
Pathways recorded on its proteins:
- Bacterial outer membrane biogenesis; LOS core biosynthesis (4)
- Bacterial outer membrane biogenesis; LPS core biosynthesis (2)

Swiss-Prot proteins (6 in 6 organisms):
- Campylobacter jejuni subsp. jejuni serotype O:2 (strain ATCC 700819 / NCTC 11168): waaF (Q0P9A8)
- Campylobacter jejuni subsp. jejuni serotype O:6 (strain 81116 / NCTC 11828): waaF (P0DX62)
- Escherichia coli (strain K12): waaF (P37692)
- Haemophilus ducreyi (strain 35000HP / ATCC 700724): waaF (Q7VNA4)
- Haemophilus influenzae (strain ATCC 51907 / DSM 11121 / KW20 / Rd): waaF (P45042)
- Salmonella typhimurium (strain LT2 / SGSC1412 / ATCC 700720): waaF (P37421)

This is EC 2.4.99.24, lipopolysaccharide heptosyltransferase II.
Other names: heptosyltransferase II
Class: Transferases (EC 2.-.-.-) > Glycosyltransferases (EC 2.4.-.-) > Transferring other glycosyl groups (EC 2.4.99.-)
Comments:
- The enzyme catalyzes a glycosylation step in the biosynthesis of the inner core oligosaccharide of the lipopolysaccharide (endotoxin) of some Gram-negative bacteria.
